# Lymphocryptovirus nuclear antigen leader protein
KEGG ortholog K19456
Symbol: EBNALP

[Pathways]
* Epstein-Barr virus infection (map05169)
* Viral carcinogenesis (map05203)

[Networks]
* Epstein-Barr virus (EBV) (nt06165)
* EBV EBNALP RBP-Jk-mediated transcription (N00224)

[Functional classification]
* KEGG Orthology (KO) > Brite Hierarchies > Viral protein families > Viral proteins
* Viral proteins > dsDNA viruses > Epstein-Barr virus (Human herpesvirus 4)

[References]
* Peng CW et al. Hsp72 up-regulates Epstein-Barr virus EBNALP coactivation with EBNA2. Blood 109:5447-54 (2007) doi:10.1182/blood-2006-08-040634
